EC 1.1.1.141: 15-hydroxyprostaglandin dehydrogenase (NAD+) (BRENDA) (part 3 of 5)

Giannoulias, D.; Haluska, G.J.; Gravett, M.G.; Sadowsky, D.W.; Challis, J.R.; Novy, M.J. Localization of prostaglandin H synthase, prostaglandin dehydrogenase, corticotropin releasing hormone and glucocorticoid receptor in rhesus monkey fetal membranes with labor and in the presence of infection (2005), Placenta, 26, 289-297.
Organisms: Macaca mulatta
Protein: rhesus monkey, inducible isozyme
Natural substrates and products: prostaglandins play an essential role in primate parturition acting on uterine contractility and on cervical ripening
Localisation: membrane (fetal); subcellular localization, overview
Source tissue: chorion (extravillous trophoblasts layer); embryo; tissue distribution, overview; placenta
Names used: PGDH

Myung, S.J.; Rerko, R.M.; Yan, M.; Platzer, P.; Guda, K.; Dotson, A.; Lawrence, E.; Dannenberg, A.J.; Lovgren, A.K.; Luo, G.; Pretlow, T.P.; Newman, R.A.; Willis, J.; Dawson, D.; Markowitz, S.D. 15-Hydroxyprostaglandin dehydrogenase is an in vivo suppressor of colon tumorigenesis (2006), Proc. Natl. Acad. Sci. USA, 103, 12098-12102.
Organisms: Mus musculus, Mus musculus C57/BL6J
Protein: C57BL/6J mice [Mus musculus, Mus musculus C57/BL6J]
Natural substrates and products: (5Z,13E)-(15S)-11alpha,15-dihydroxy-9-oxoprost-5,13-dienoate + NAD+ -> (5Z,13E)-11alpha-hydroxy-9,15-dioxoprost-5,13-dienoate + NADH + H+ (i.e. 15-hydroxyprostaglandin or (15S)-PGE2) [Mus musculus, Mus musculus C57/BL6J]; the enzyme is an in vivo suppressor of colon tumorigenesis, mechanism of conferring increased susceptibility to colon neoplasia, overview [Mus musculus, Mus musculus C57/BL6J]
Cofactors: NAD+ [Mus musculus]
Source tissue: colon (distribution of enzyme expression within the tissue in situ, overview) [Mus musculus]; colonic cancer cell (highly reduced enzyme expression in colon cancers, distribution of enzyme expression within the tissue in situ, overview) [Mus musculus]; small intestine [Mus musculus]
Names used: 15-hydroxyprostaglandin dehydrogenase [Mus musculus]

Quidville, V.; Segond, N.; Lausson, S.; Frenkian, M.; Cohen, R.; Jullienne, A. 15-Hydroxyprostaglandin-dehydrogenase is involved in anti-proliferative effect of non-steroidal anti-inflammatory drugs COX-1 inhibitors on a human medullary thyroid carcinoma cell line (2006), Prostaglandins Other Lipid Mediat., 81, 14-30.
Organisms: Homo sapiens
Natural substrates and products: (5Z,13E)-(15S)-11alpha,15-dihydroxy-9-oxoprost-5,13-dienoate + NAD+ -> (5Z,13E)-11alpha-hydroxy-9,15-dioxoprost-5,13-dienoate + NADH + H+ (key step in prostaglandin catabolism, enzyme activation leads to reduced cell proliferation, the enzyme is an antagonist of ibuprofen); the enzyme is involved in anti-proliferative effect of non-steroidal anti-inflammatory drugs COX-1 inhibitors on a medullary thyroid carcinoma cell line
Substrates and products: (5Z,13E)-(15S)-11alpha,15-dihydroxy-9-oxoprost-5,13-dienoate + NAD+ -> (5Z,13E)-11alpha-hydroxy-9,15-dioxoprost-5,13-dienoate + NADH + H+ (i.e. 15-hydroxyprostaglandin or (15S)-PGE2)
Cofactors: NAD+
Activators (+): cyclooxygenase-1 inhibitors (selective or not); enzyme activation leads to reduced cell proliferation; sulindac sulfone
Inhibitors (-): CAY 10397 (specific inhibitor, completely reverses the stimulating effect of ibuprofen on cell proliferation in TT cells)
Source tissue: medullary thyroid carcinoma cell; TT cell
Names used: 15-hydroxyprostaglandin-dehydrogenase; 15-PGDH

Parent, M.; Madore, E.; MacLaren, L.A.; Fortier, M.A. 15-Hydroxyprostaglandin dehydrogenase in the bovine endometrium during the oestrous cycle and early pregnancy (2006), Reproduction, 131, 573-582.
Organisms: Bos taurus
Protein: HPGD (Q309F3)
Natural substrates and products: (5Z,13E)-(15S)-11alpha,15-dihydroxy-9-oxoprost-5,13-dienoate + NAD+ -> (5Z,13E)-11alpha-hydroxy-9,15-dioxoprost-5,13-dienoate + NADH + H+
Substrates and products: (5Z,13E)-(15S)-11alpha,15-dihydroxy-9-oxoprost-5,13-dienoate + NAD+ -> (5Z,13E)-11alpha-hydroxy-9,15-dioxoprost-5,13-dienoate + NADH + H+ (i.e. 15-hydroxyprostaglandin or (15S)-PGE2)
Cofactors: NAD+
Specific activity: enzyme activity in the endometrium during the oestrous cycle and early pregnancy, overview
Source tissue: glandular epithelium; lung; uterine endometrium (the enzyme is expressed mainly in the glandular epithelium, enzyme activity during the oestrous cycle and early pregnancy, overview)
pH optimum: 9 (assay at)
Temperature optimum: 25 °C (assay at)
Cloning: 15-PGDH, DNA and amino acid sequence determination and analysis, functional overexpression of His-tagged lung enzyme in Escherichia coli
Purification: recombinant His-tagged lung enzyme from Escherichia coli by nickel affinity chromatography
Names used: 15-hydroxyprostaglandin dehydrogenase; 15-PGDH; NAD+ dependent 15-hydroxyprostaglandin dehydrogenase

Yao, B.; Xu, J.; Harris, R.C.; Zhang, M.Z. Renal localization and regulation of 15-hydroxyprostaglandin dehydrogenase (2008), Am. J. Physiol. Renal Physiol., 294, F433-F439.
Organisms: Mus musculus, Rattus norvegicus
Protein: cyclooxygenase-2 knock-out mice [Mus musculus]
Source tissue: adrenal cortex (both 15-hydroxyprostaglandin dehydrogenase mRNA and protein levels are significantly higher in kidney cortex than in papilla. Enzyme is mainly localized to the tubular epithelial cells in kidney cortex and outer medulla) [Rattus norvegicus]; kidney [Rattus norvegicus]; kidney (intense immunofluorescent staining for 15-hydroxyprostaglandin dehydrogenase in macula densa and glomerulus of cyclooxygenase-2 knock-out mice) [Mus musculus]; macula densa (intense immunofluorescent staining for 15-hydroxyprostaglandin dehydrogenase in macula densa and glomerulus of cyclooxygenase-2 knock-out mice) [Mus musculus]; MMDD1 cell (macula densa cell line, significantly lower enzyme levels than in a proximal tubule cell line. Treatment with an inhibitor of cyclooxygenase-2 increases enzyme level) [Rattus norvegicus]; renal glomerulus (intense immunofluorescent staining for 15-hydroxyprostaglandin dehydrogenase in macula densa and glomerulus of cyclooxygenase-2 knock-out mice) [Mus musculus]; renal papilla [Rattus norvegicus]; renal tubule (enzyme is mainly localized to the tubular epithelial cells in kidney cortex and outer medulla) [Rattus norvegicus]

Yang, L.; Amann, J.M.; Kikuchi, T.; Porta, R.; Guix, M.; Gonzalez, A.; Park, K.H.; Billheimer, D.; Arteaga, C.L.; Tai, H.H.; DuBois, R.; Carbone, D.P.; Johnson, D.H. Inhibition of epidermal growth factor receptor signaling elevates 15-hydroxyprostaglandin dehydrogenase in non-small-cell lung cancer (2007), Cancer Res., 67, 5587-5593.
Organisms: Homo sapiens
Natural substrates and products: 15-hydroxyprostaglandin dehydrogenase may be repressed by an epigenetic mechanism involving histone deacetylation, resulting in increased prostaglandin E2 activity in tumors
Activators (+): erlotinib (epidermal growth factor receptor tyrosine kinase inhibitor, trreatment of cells increases the expression of the enzyme in a subset of non-small-cell lung cancer lines)
Source tissue: lung; non-small cell lung cancer cell (NSCLC cell, much lower expression of 15-hydroxyprostaglandin dehydrogenase in all NSCLC histologic groups compared with healthy lung cell. Treatment with the epidermal growth factor receptor tyrosine kinase inhibitor erlotinib increases the expression of the enzyme in a subset of NSCLC lines)
Application: medicine (in non-small-cell lung cancer cells, i.e. NSCLC cells, much lower expression of 15-hydroxyprostaglandin dehydrogenase in all histologic groups compared with healthy lung cell. Treatment with the epidermal growth factor receptor tyrosine kinase inhibitor erlotinib increases the expression of the enzyme in a subset of NSCLC lines)

Huang, G.; Eisenberg, R.; Yan, M.; Monti, S.; Lawrence, E.; Fu, P.; Walbroehl, J.; Loewenberg, E.; Golub, T.; Merchan, J.; Tenen, D.G.; Markowitz, S.D.; Halmos, B. 15-Hydroxyprostaglandin dehydrogenase is a target of hepatocyte nuclear factor 3beta and a tumor suppressor in lung cancer (2008), Cancer Res., 68, 5040-5048.
Organisms: Homo sapiens
Substrates and products: 15-hydroxyprostaglandin + NAD+ -> 15-oxoprostaglandin + NADH + H+
Cofactors: NAD+ (dependent on)
Activators (+): 15-PGDH expression is increased by hepatocyte nuclear factor 3beta in lung cancer cells
Source tissue: A-549 cell; Calu-1 cell; Calu-6 cell; lung cancer cell; lung cancer cell (loss of 15-hydroxyprostaglandin expression in 65% of lung cancers. Enzyme acts as a tumor suppressor in lung cancer); NCI-H125 cell; NCI-H211 cell; NCI-H23 cell; NCI-H292 cell; NCI-H322 cell; NCI-H358 cell; NCI-H441 cell; NCI-H460 cell; NCI-H661 cell; NCI-H69 cell; non-small cell lung cancer cell; SK-LU-1 cell; SK-MES-1 cell; SW-900 cell
Variants: Y151L/K155E (inactive)
Application: medicine (loss of 15-hydroxyprostaglandin expression in 65% of lung cancers. Enzyme acts as a tumor suppressor in lung cancer and is a direct downstream effector of hepatocyte nuclear factor 3beta)
Names used: 15-hydroxyprostaglandin dehydrogenase; 15-PGDH

Michelet, J.F.; Colombe, L.; Gautier, B.; Gaillard, O.; Benech, F.; Pereira, R.; Boulle, C.; Dalko-Csiba, M.; Rozot, R.; Neuwels, M.; Bernard, B.A. Expression of NAD(+) dependent 15-hydroxyprostaglandin dehydrogenase and protection of prostaglandins in human hair follicle (2008), Exp. Dermatol., 17, 821-828.
Organisms: Homo sapiens
Protein: HPGD (P15428)
Substrates and products: (5Z,13E)-(15S)-11alpha,15-dihydroxy-9-oxoprost-5,13-dienoate + NAD+ -> (5Z,13E)-11alpha-hydroxy-9,15-dioxoprost-5,13-dienoate + NADH + H+
Source tissue: hair follicle (15-hydroxyprostaglandin dehydrogenase is expressed mainly in keratinocytes and melanocytes); keratinocyte (in hair follicle, 15-hydroxyprostaglandin dehydrogenase is expressed mainly in keratinocytes and melanocytes); melanocyte (in hair follicle, 15-hydroxyprostaglandin dehydrogenase is expressed mainly in keratinocytes and melanocytes)
Subunits: x * 29000, SDS-PAGE
Molecular weight: 29000 Da (x * 29000, SDS-PAGE)
Cloning: expression in Escherichia coli

Chou, W.L.; Chuang, L.M.; Chou, C.C.; Wang, A.H.; Lawson, J.A.; FitzGerald, G.A.; Chang, Z.F. Identification of a novel prostaglandin reductase reveals the involvement of prostaglandin E2 catabolism in regulation of peroxisome proliferator-activated receptor gamma activation (2007), J. Biol. Chem., 282, 18162-18172.
Organisms: Mus musculus
Variants: overexpression of 15-hydroxyprostaglandin dehydrogenase significantly increases peroxisome proliferator-activated receptor gamma-mediated transcription in a prostaglandin E2-dependent manner
Cloning: expression in 293-T cell, together with mouse peroxisome proliferator-activated receptor gamma

Pham, H.; Eibl, G.; Vincenti, R.; Chong, B.; Tai, H.H.; Slice, L.W. 15-Hydroxyprostaglandin dehydrogenase suppresses K-RasV12-dependent tumor formation in Nu/Nu mice (2008), Mol. Carcinog., 47, 466-477.
Organisms: Rattus norvegicus
Protein: Hpgd (O08699)
Substrates and products: prostaglandin E2 + NAD+ -> 15-ketoprostaglandin E2 + NADH + H+
Cofactors: NAD+ (dependent on)
Inhibitors (-): 5-[[4-(ethoxycarbonyl)phenyl]azo]2-hydroxy-benzene acetic acid (CAY-10397)
Source tissue: IEC-18 cell; intestinal epithelium
Variants: expression in nontumorigenic IEC-18 cells, with and without K-RasV12 and analysis of the ability of cells to form tumors in nu/nu mice. Transformed cells show increased 15-hydroxyprostaglandin dehydrogenase activity with decreased prostaglandin E2 and prostaglandin I2 levels, cyclooxygenase-2 and microsomal prostaglandin E synthase-1 expression and proliferation rates. Xenografts of cells expressing both the enzyme and K-RasV12 exhibit delayed tumor formation with negligible cyclooxygenase-2 and microsomal prostaglandin E synthase-1 expression and significantly decreased prostaglandin E2 levels. Tumors have decreased staining of the proliferative marker, Ki-67, and a significant increase in apoptosis in the central region of the tumor
Cloning: expression in IEC-18 cell
Application: medicine (expression in nontumorigenic IEC-18 cells, with and without K-RasV12 and analysis of the ability of cells to form tumors in nu/nu mice. Transformed cells show increased 15-hydroxyprostaglandin dehydrogenase activity with decreased prostaglandin E2 and prostaglandin I2 levels, cyclooxygenase-2 and microsomal prostaglandin E synthase-1 expression and proliferation rates. Xenografts of cells expressing both the enzyme and K-RasV12 exhibit delayed tumor formation with negligible cyclooxygenase-2 and microsomal prostaglandin E synthase-1 expression and significantly decreased prostaglandin E2 levels. Tumors have decreased staining of the proliferative marker, Ki-67, and a significant increase in apoptosis in the central region of the tumor); medicine (PGDH expression suppresses K-RasV12-mediated tumorigenesis in intestinal epithelial cells)
Names used: 15-PGDH; NAD+-dependent 15-hydroxyprostaglandin dehydrogenase

Roizen, J.D.; Asada, M.; Tong, M.; Tai, H.H.; Muglia, L.J. Preterm birth without progesterone withdrawal in 15-hydroxyprostaglandin dehydrogenase hypomorphic mice (2008), Mol. Endocrinol., 22, 105-112.
Organisms: Mus musculus
Variants: 15-hydroxyprostaglandin dehydrogenase hypomorphic mice show a decreased level of enzyme mRNA and activity in all tissues examined. Mice show spontaneous preterm labor in the absence of progesterone withdrawal, and the onset of labor is preceded by prematurely increased concentrations of prostaglandin E2 and F2alpha. The fetal genotype plays a role in birth timing
Application: medicine (15-hydroxyprostaglandin dehydrogenase hypomorphic mice show a decreased level of enzyme mRNA and activity in all tissues examined. Mice show spontaneous preterm labor in the absence of progesterone withdrawal, and the onset of labor is preceded by prematurely increased concentrations of prostaglandin E2 and F2alpha. The fetal genotype plays a role in birth timing)

Hazra, S.; Batra, R.K.; Tai, H.H.; Sharma, S.; Cui, X.; Dubinett, S.M. Pioglitazone and rosiglitazone decrease prostaglandin E2 in non-small-cell lung cancer cells by up-regulating 15-hydroxyprostaglandin dehydrogenase (2007), Mol. Pharmacol., 71, 1715-1720.
Organisms: Homo sapiens
Activators (+): pioglitazone upregulation of expression, involving peroxisome proliferator-activated receptor gamma. Upregulation results in reduced production of prostaglandin E2 and finally inhibition of lung cancer growth; rosiglitazone upregulation of expression, involving peroxisome proliferator-activated receptor gamma. Upregulation results in reduced production of prostaglandin E2 and finally inhibition of lung cancer growth
Source tissue: A-427 cell; A-549 cell; non-small cell lung cancer cell
Application: medicine thiazolidinediones rosiglitazone and pioglitazone upregulate expression of 15-hydroxyprostaglandin dehydrogenase, involving peroxisome proliferator-activated receptor gamma. Upregulation results in reduced production of prostaglandin E2 and finally inhibition of lung cancer growth

Uppal, S.; Diggle, C.P.; Carr, I.M.; Fishwick, C.W.; Ahmed, M.; Ibrahim, G.H.; Helliwell, P.S.; Latos-Biele?ska, A.; Phillips, S.E.; Markham, A.F.; Bennett, C.P.; Bonthron, D.T. Mutations in 15-hydroxyprostaglandin dehydrogenase cause primary hypertrophic osteoarthropathy (2008), Nat. Genet., 40, 789-793.
Organisms: Homo sapiens
Protein: patients with primary hypertrophic osteoarthropathy
Substrates and products: prostaglandin E2 + NAD+ -> 15-ketoprostaglandin E2 + NADH + H+ (the wild type enzyme is highly active against prostaglandin E2 and NAD+)
Cofactors: NAD+ (dependent on)
Variants: A140P (naturally occuring mutation in patients with pulmonary hypertropic osteoarthropathy. Homozygous individuals develop pulmonary hypertrophic osteoarthropathy secondary to chronically elevated prostaglandin E2 levels. Heterozygous relatives also show milder biochemical and clinical manifestations. After expression in Escherichia coli, the mutations renders the protein largely insoluble at 37°C, but mostly souble at 20°C. Mutant exhibits less than 1.5% of wild-type activity); A140P (the mutant shows no detectable activity, the A140P substitution renders the enzyme largely insoluble at 37°C, at 27°C, the mutant protein is partially soluble, and at 20°C it is mostly soluble); identification of an insertion-deletion mutation in 15-hydroxyprostaglandin dehydrogenase exon 3, this alters the open reading frame from codon 78, truncating the protein after ten altered amino acids, and of a homozygous 2-bp deletion within the duplicated dinucleotide CTCT at nucleotides 175 and 176. This alters the reading frame from residue 59 and truncates the HPGD protein at residue 65 after seven altered amino acids. Both of these predicted truncated proteins lack the entire PGE2-binding domain and cause primary hypertrophic asteoarthropathy
Molecular weight: 31000 Da (wild type recombinant protein, SDS-PAGE)
Thermal stability: 37 °C (when expression is induced at 37°C, almost all wild type recombinant HPGD protein is soluble)
Stability: the assay mix containing 50 mM Tris HCl, pH 7.5, 1 mM dithiothreitol, 100 mM prostaglandin E2 and 1 mM NAD+ at 22°C is not optimal for HPGD activity, but avoids a sharp, unphysiological pH optimum around pH 9
Crystal structure: modeling of structure for mutant A140P. Mutation disrupts binding of the substrate prostaglandin E2 both because the pyrrolidine ring of Pro140 fills a space that in the wildtype complex is occupied by the prostaglandin E2 target side-chain 15-OH and because there is a resulting loss of catalytically important hydrogen bonding of the 15-OH to the nearby serine at residue 138
Cloning: expressed in Escherichia coli strain JM109(DE3); expression in Escherichia coli
Purification: nickel-Sepharose column chromatography
Application: medicine (A140P is a naturally occuring mutation in patients with pulmonary hypertrophic osteoarthropathy. Homozygous individuals develop pulmonary hypertrophic osteoarthropathy secondary to chronically elevated prostaglandin E2 levels. Heterozygous relatives also show milder biochemical and clinical manifestations. Identification of an insertion-deletion mutation in 15-hydroxyprostaglandin dehydrogenase exon 3, this alters the open reading frame from codon 78, truncating the protein after ten altered amino acids, and of a homozygous 2-bp deletion within the duplicated dinucleotide CTCT at nucleotides 175 and 176. This alters the reading frame from residue 59 and truncates the HPGD protein at residue 65 after seven altered amino acids. Both of these predicted truncated proteins lack the entire PGE2-binding domain and cause primary hypertrophic osteoarthropathy)
Names used: 15-hydroxyprostaglandin dehydrogenase; HPGD; NAD+-dependent 15-hydroxyprostaglandin dehydrogenase

Tai, H.H.; Tong, M.; Ding, Y. 15-hydroxyprostaglandin dehydrogenase (15-PGDH) and lung cancer (2007), Prostaglandins Other Lipid Mediat., 83, 203-208.
Organisms: Homo sapiens
Source tissue: A-549 cell (up-regulation of cyclooxygenase-2 expression by pro-inflammatory cytokines is accompanied by down-regluation of 15-hydroxyprostaglandin dehydrogenase expression. Over-expression of cyclooxygenase-2 but not -1 also attenuates 15-hydroxyprostaglandin dehydrogenase expression. Similarly, overexpression of 15-hydroxyprostaglandin dehydrogenase inhibits interleukin 1beta-induced cyclooxygenase-2 expression and results in apoptosis. The levels of 15-hydroxyprostaglandin dehydrogenase expression in transfected cells correlate positively with those of mesenchymal markers, and negatively with those of epithelial markers)
Variants: up-regulation of cyclooxygenase-2 expression by pro-inflammatory cytokines is accompanied by down-regluation of 15-hydroxyprostaglandin dehydrogenase expression. Over-expression of cyclooxygenase-2 but not -1 also attenuates 15-hydroxyprostaglandin dehydrogenase expression. Similarly, overexpression of 15-hydroxyprostaglandin dehydrogenase inhibits interleukin 1beta-induced cyclooxygenase-2 expression and results in apoptosis. The levels of 15-hydroxyprostaglandin dehydrogenase expression in transfected cells correlate positively with those of mesenchymal markers, and negatively with those of epithelial markers
Application: medicine (up-regulation of cyclooxygenase-2 expression by pro-inflammatory cytokines is accompanied by down-regluation of 15-hydroxyprostaglandin dehydrogenase expression. Over-expression of cyclooxygenase-2 but not -1 also attenuates 15-hydroxyprostaglandin dehydrogenase expression. Similarly, overexpression of 15-hydroxyprostaglandin dehydrogenase inhibits interleukin 1beta-induced cyclooxygenase-2 expression and results in apoptosis. The levels of 15-hydroxyprostaglandin dehydrogenase expression in transfected cells correlate positively with those of mesenchymal markers, and negatively with those of epithelial markers)

Rizek, R.M.; Watson, C.S.; Keating, S.; Tai, H.; Challis, J.R.; Bocking, A.D. 15-Hydroxyprostaglandin dehydrogenase protein expression in human fetal membranes with and without subclinical inflammation (2007), Reprod. Sci., 14, 260-269.
Organisms: Homo sapiens
Localisation: membrane
Source tissue: amnion (55000 Da form of enzyme, level increases with preterm premature rupture of membrane); chorion (in preterm chorion, levles of 15-hydroxyprostaglandin dehydrogenase protein and activity are lower when compared to term, and are further reduced with the presence of infection. Preterm premature rapture of membranes and subclinical inflammation do not affect the levels of 29000 Da 15-hydroxyprostaglandin dehydrogenase protein in the fetal membranes); trophoblast

Miyaki, A.; Yang, P.; Tai, H.H.; Subbaramaiah, K.; Dannenberg, A.J. Bile acids inhibit NAD+-dependent 15-hydroxyprostaglandin dehydrogenase transcription in colonocytes (2009), Am. J. Physiol. Gastrointest. Liver Physiol., 297, G559-G566.
Organisms: Homo sapiens
Substrates and products: 15-hydroxyprostaglandin + NAD+ -> 15-oxoprostaglandin + NADH + H+; prostaglandin E2 + NAD+ -> 15-ketoprostaglandin E2 + NADH + H+
Cofactors: NAD+ (dependent on)
Inhibitors (-): bile acids activate the signal transduction pathway protein kinase C-> extracellular signal-regulated kinase 1/2-> early growth response factor-1-> Snail and thereby suppress 15-PGDH transcription, unconjugated bile acids are much more potent inhibitors of 15-PGDH expression and activity than related conjugated bile acids, chenodeoxycholate and deoxycholate suppress the transcription of 15-PGDH resulting in reduced amounts of mRNA, protein, and enzyme activity
Source tissue: colonic cancer cell; colonocyte; HCT-15 cell; HT-29 cell; SW-480 cell
Names used: 15-PGDH; NAD+-dependent 15-hydroxyprostaglandin dehydrogenase

Chi, X.; Freeman, B.M.; Tong, M.; Zhao, Y.; Tai, H.H. 15-Hydroxyprostaglandin dehydrogenase (15-PGDH) is up-regulated by flurbiprofen and other non-steroidal anti-inflammatory drugs in human colon cancer HT29 cells (2009), Arch. Biochem. Biophys., 487, 139-145.
Organisms: Homo sapiens
Substrates and products: 15-hydroxyprostaglandin + NAD+ -> 15-oxoprostaglandin + NADH + H+; prostaglandin E2 + NAD+ -> 15-ketoprostaglandin E2 + NADH + H+
Cofactors: NAD+
Activators (+): flurbiprofen induces 15-PGDH expression in cancer cells, PD98059 and U-0126 elevate 15-PGDH levels very significantly
Source tissue: A-549 cell; HT-29 cell; T-98G cell
Names used: 15-hydroxyprostaglandin dehydrogenase; 15-PGDH

Hughes, D.; Otani, T.; Yang, P.; Newman, R.A.; Yantiss, R.K.; Altorki, N.K.; Port, J.L.; Yan, M.; Markowitz, S.D.; Mazumdar, M.; Tai, H.H.; Subbaramaiah, K.; Dannenberg, A.J. NAD+-dependent 15-hydroxyprostaglandin dehydrogenase regulates levels of bioactive lipids in non-small cell lung cancer (2008), Cancer Prev. Res. (Phila.), 1, 241-249.
Organisms: Homo sapiens
Substrates and products: prostaglandin E1 + NAD+ -> 15-ketoprostaglandin E1 + NADH + H+; prostaglandin E2 + NAD+ -> 15-ketoprostaglandin E2 + NADH + H+; prostaglandin F2alpha + NAD+ -> 15-ketoprostaglandin F2alpha + NADH + H+
Cofactors: NAD+ (dependent on)
Source tissue: lung; non-small cell lung cancer cell (reduced expression of 15-PGDH occurrs in tumor cells and is paralleled by decreased 15-PGDH activity in tumors); non-small cell lung cancer cell (the amount of 15-PGDH is frequently decreased in NSCLC cells compared with adjacent normal lung)
Names used: 15-PGDH; NAD+-dependent 15-hydroxyprostaglandin dehydrogenase

Backlund, M.G.; Mann, J.R.; Holla, V.R.; Shi, Q.; Daikoku, T.; Dey, S.K.; DuBois, R.N. Repression of 15-hydroxyprostaglandin dehydrogenase involves histone deacetylase 2 and Snail in colorectal cancer (2008), Cancer Res., 68, 9331-9337.
Organisms: Homo sapiens
Cofactors: NAD+ (dependent on)
Activators (+): treatment of colorectal cancer cells with 5-aza-2'-deoxycytidine, 5 mM sodium butyrate or 5 mM valproic acid induces an increase in 15-PGDH protein expression
Inhibitors (-): histone deacetylase 2 and the transcriptional regulator Snail play a central role in the suppression of 15-PGDH expression
Source tissue: colorectal cancer cell; HT-29 cell; LS174T cell
Names used: 15-PGDH; NAD+-dependent 15-hydroxyprostaglandin dehydrogenase

Tariq, M.; Azeem, Z.; Ali, G.; Chishti, M.S.; Ahmad, W. Mutation in the HPGD gene encoding NAD+ dependent 15-hydroxyprostaglandin dehydrogenase underlies isolated congenital nail clubbing (ICNC) (2009), J. Med. Genet., 46, 14-20.
Organisms: Homo sapiens
Cofactors: NAD+ (dependent on)
Source tissue: brain; skin
Variants: S193P (the missense mutation in exon 6 of the human HPGD gene encoding NAD+ dependent 15-hydroxyprostaglandin dehydrogenase is involved in the pathogenesis of isolated congenital nail clubbing)
Names used: 15-PGDH; NAD+ dependent 15-hydroxyprostaglandin dehydrogenase

Celis, J.E.; Gromov, P.; Cabezon, T.; Moreira, J.M.; Friis, E.; Jirstroem, K.; Llombart-Bosch, A.; Timmermans-Wielenga, V.; Rank, F.; Gromova, I. 15-prostaglandin dehydrogenase expression alone or in combination with ACSM1 defines a subgroup of the apocrine molecular subtype of breast carcinoma (2008), Mol. Cell. Proteomics, 7, 1795-1809.
Organisms: Homo sapiens
Protein: HPGD (P15428)
Cofactors: NAD+ (dependent on)
Source tissue: breast cancer cell; invasive breast apocrine carcinoma cell (invasiveapocrine carcinoma cells correspond to a distinct molecular subtype of breast carcinomas characterized by the expression of 15-prostaglandin dehydrogenase alone or in combination with a novel form of acyl-CoA synthetase medium-chain family member 1, 15-prostaglandin dehydrogenase is not expressed by other breast cancer types); urinary bladder cancer cell
Names used: 15-PGDH; 15-prostaglandin dehydrogenase

Wei, C.; Zhu, P.; Shah, S.J.; Blair, I.A. 15-oxo-Eicosatetraenoic acid, a metabolite of macrophage 15-hydroxyprostaglandin dehydrogenase that inhibits endothelial cell proliferation (2009), Mol. Pharmacol., 76, 516-525.
Organisms: Homo sapiens
Substrates and products: 15(S)-hydroperoxy-5,8,11,13-(Z,Z,Z,E)-eicosatetraenoic acid + NAD+ -> 15-oxo-5,8,11,13-(Z,Z,Z,E)-eicosatetraenoic acid + NADH
Cofactors: NAD+ (dependent on)
Inhibitors (-): 5-[[4-(ethoxycarbonyl)phenyl]azo]-2-hydroxy-benzeneacetic acid (CAY-10397, specific 15-PGDH inhibitor)
Source tissue: monocyte
Cloning: expressed in Mus musculus RAW macrophages (R15L cells)
Names used: 15-hydroxyprostaglandin dehydrogenase; 15-PGDH

Wu, Y.; Tai, H.H.; Cho, H. Synthesis and SAR of thiazolidinedione derivatives as 15-PGDH inhibitors (2010), Bioorg. Med. Chem., 18, 1428-1433.
Organisms: Homo sapiens
Substrates and products: (5Z,13E)-(15S)-11alpha,15-dihydroxy-9-oxoprost-5,13-dienoate + NAD+ -> (5Z,13E)-11alpha-hydroxy-9,15-dioxoprost-5,13-dienoate + NADH + H+
Inhibitors (-): 5-(4-((4-methylcyclohexyl)methoxy)benzylidene) thiazolidine-2,4-dione; 5-(4-(2-(thiophen-2-yl)ethoxy)benzylidene)thiazolidine-2,4-dione; 5-(4-(2-(thiophen-3-yl)ethoxy)benzylidene)thiazolidine-2,4-dione; 5-(4-(2-cyclopentylethoxy)benzylidene)thiazolidine-2,4-dione; 5-(4-(4-(chloromethyl)benzyloxy)benzylidene) thiazolidine-2,4-dione; 5-(4-(cyclopentylmethoxy)benzylidene)thiazolidine-2,4-dione
IC50: 0.000031 mM for 5-(4-(2-(thiophen-2-yl)ethoxy)benzylidene)thiazolidine-2,4-dione (pH 7.5, temperature not specified in the publication); 0.000045 mM for 5-(4-(cyclopentylmethoxy)benzylidene)thiazolidine-2,4-dione (pH 7.5, temperature not specified in the publication); 0.000052 mM for 5-(4-((4-methylcyclohexyl)methoxy)benzylidene) thiazolidine-2,4-dione (pH 7.5, temperature not specified in the publication); 0.00006 mM for 5-(4-(2-(thiophen-3-yl)ethoxy)benzylidene)thiazolidine-2,4-dione (pH 7.5, temperature not specified in the publication); 0.000116 mM for 5-(4-(2-cyclopentylethoxy)benzylidene)thiazolidine-2,4-dione (pH 7.5, temperature not specified in the publication); 0.000124 mM for 5-(4-(4-(chloromethyl)benzyloxy)benzylidene) thiazolidine-2,4-dione (pH 7.5, temperature not specified in the publication)
Source tissue: placenta
Cloning: expression in Escherichia coli

Liu, Z.; Wang, X.; Lu, Y.; Du, R.; Luo, G.; Wang, J.; Zhai, H.; Zhang, F.; Wen, Q.; Wu, K.; Fan, D. 15-Hydroxyprostaglandin dehydrogenase is a tumor suppressor of human gastric cancer (2010), Cancer Biol. Ther., 10, 780-787.
Organisms: Homo sapiens
Function: malfunction (MKN45 cells stably transfected with the 15-PGDH siRNA plasmid have a significantly increased proliferation rate. SGC7901 cells (disclosing a low expression level of 15-PGDH) stably transfected with the 15-PGDH cDNA have a significantly decreased growth rate. Increased expression of 15-PGDH suppresses clone formation of gastric cancer cells in plate and soft agar colony formation assays in vitro and suppressed tumor formation in athymic nude mice in vivo. Stable silencing of 15-PGDH in gastric cancer cells also enhances cell cycle entry in vitro); physiological function (15-PGDH has a suppressive role and that its upregulation could partly reverse the malignant growth potential of gastric cancer cells both in vitro and in vivo)
Source tissue: MKN-45 cell (high expression level of 15-PGDH); SGC-7901 cell (low expression level of 15-PGDH)
Names used: 15-hydroxyprostaglandin dehydrogenase; 15-PGDH

Chi, X.; Tai, H.H. Interleukin-4 up-regulates 15-hydroxyprostaglandin dehydrogenase (15-PGDH) in human lung cancer cells (2010), Exp. Cell Res., 316, 2251-2259.
Organisms: Homo sapiens
Substrates and products: 15-hydroxyprostaglandin + NAD+ -> 15-oxoprostaglandin + NADH + H+
Expression: up-regulated (interleukin 4 induces up-regulation of 15-PGDH expression in A549 cells as well as in other lung cancer cell lines)
Source tissue: lung cancer cell line
pH optimum: 7.5 (assay at)
Temperature optimum: 37 °C (assay at)
Names used: 15-hydroxyprostaglandin dehydrogenase; 15-PGDH

Wu, Y.; Karna, S.; Choi, C.H.; Tong, M.; Tai, H.H.; Na, D.H.; Jang, C.H.; Cho, H. Synthesis and biological evaluation of novel thiazolidinedione analogues as 15-hydroxyprostaglandin dehydrogenase inhibitors (2011), J. Med. Chem., 54, 5260-5264.
Organisms: Homo sapiens
Substrates and products: prostaglandin E2 + NAD+ -> 15-oxoprostaglandin E2 + NADH + H+
Inhibitors (-): (5Z)-5-[3-bromo-4-(2-cyclohexylethoxy)benzylidene]-1,3-thiazolidine-2,4-dione; (5Z)-5-[3-chloro-4-(2-cyclohexylethoxy)benzylidene]-1,3-thiazolidine-2,4-dione; (5Z)-5-[3-chloro-4-(3-cyclohexylpropoxy)benzylidene]-1,3-thiazolidine-2,4-dione; (5Z)-5-[3-chloro-4-(4-cyclohexylbutoxy)benzylidene]-1,3-thiazolidine-2,4-dione; (5Z)-5-[3-chloro-4-(cyclohexylmethoxy)benzylidene]-1,3-thiazolidine-2,4-dione; (5Z)-5-[3-chloro-4-(cyclohexyloxy)benzylidene]-1,3-thiazolidine-2,4-dione; (5Z)-5-[4-(2-cyclohexylethoxy)-3-methoxybenzylidene]-1,3-thiazolidine-2,4-dione; (5Z)-5-[4-(2-cyclohexylethoxy)-3-methoxybenzylidene]-3-methyl-1,3-thiazolidine-2,4-dione; (5Z)-5-[4-(2-cyclohexylethoxy)benzylidene]-1,3-thiazolidine-2,4-dione
IC50: 0.000008 mM for (5Z)-5-[3-chloro-4-(2-cyclohexylethoxy)benzylidene]-1,3-thiazolidine-2,4-dione (pH and temperature not specified in the publication); 0.00001 mM for (5Z)-5-[3-chloro-4-(3-cyclohexylpropoxy)benzylidene]-1,3-thiazolidine-2,4-dione (pH and temperature not specified in the publication); 0.000019 mM for (5Z)-5-[3-bromo-4-(2-cyclohexylethoxy)benzylidene]-1,3-thiazolidine-2,4-dione (pH and temperature not specified in the publication); 0.000024 mM for (5Z)-5-[3-chloro-4-(4-cyclohexylbutoxy)benzylidene]-1,3-thiazolidine-2,4-dione (pH and temperature not specified in the publication); 0.000025 mM for (5Z)-5-[4-(2-cyclohexylethoxy)-3-methoxybenzylidene]-1,3-thiazolidine-2,4-dione (pH and temperature not specified in the publication); 0.000028 mM for (5Z)-5-[3-chloro-4-(cyclohexylmethoxy)benzylidene]-1,3-thiazolidine-2,4-dione (pH and temperature not specified in the publication); 0.000047 mM for (5Z)-5-[3-chloro-4-(cyclohexyloxy)benzylidene]-1,3-thiazolidine-2,4-dione (pH and temperature not specified in the publication); 0.000051 mM for (5Z)-5-[4-(2-cyclohexylethoxy)benzylidene]-1,3-thiazolidine-2,4-dione (pH and temperature not specified in the publication); 0.05 mM for (5Z)-5-[4-(2-cyclohexylethoxy)-3-methoxybenzylidene]-3-methyl-1,3-thiazolidine-2,4-dione (pH and temperature not specified in the publication)
Cloning: expressed in Escherichia coli
Names used: 15-PGDH